USP30: pathway-derived functional interactions
Reactome functional interaction network. Organism: Homo sapiens.

- USP30 is functionally linked, without direction, to [same complex, shared input] ATM, PEX5.
- USP30 is functionally linked, without direction, to [same complex] RHOT1, TOMM20.